Relations of Homo sapiens MND1 in Comparative Toxicogenomics Database, through Pathway Commons
This database curates links between chemicals and genes. Its gene-to-gene pairs are inferred by rule, often only because both genes are linked to the same chemical, so the cited papers may not show a direct effect.

MND1 has its expression controlled by NOG [PMID 27188386].
MND1 has its state changed by AQP7 [PMID 11972053, 32406909]; AQP9 [PMID 11972053, 19341753, 32406909]; AS3MT [PMID 28537708, 32406909]; CTSL [PMID 23968587, 32406909]; GSTO1 [PMID 16930657, 32406909]; PNP [PMID 12928150, 19248796, 32406909]; SLCO1B1 [PMID 16479312, 32406909].
MND1 is affected by (-)-demecolcine [PMID 23649840]; 17beta-estradiol [PMID 20106945, 23019147]; 2,3,7,8-tetrachlorodibenzodioxine [PMID 20106945, 21215274, 21570461, 21632981, 22574217, 32109520]; 2-methylcholine [PMID 21179406]; Arsenic Trioxide [PMID 26705709]; CGP 52608 [PMID 28238834]; Copper [PMID 20971185]; Dasatinib [PMID 20579391]; Lasiocarpine [PMID 32234424]; N(alpha)-methyl-L-tryptophan [PMID 31054353]; N-Nitrosopyrrolidine [PMID 32234424]; Vincristine [PMID 23649840]; aflatoxin B1 [PMID 20106945]; aflatoxin M1 [PMID 30928695]; all-trans-retinoic acid [PMID 17218384, 21934132, 33167477]; arsenite(3-) [PMID 32406909]; avobenzone [PMID 31016361]; azathioprine [PMID 22623647]; benzo[a]pyrene [PMID 20064835, 20106945, 32234424]; benzo[a]pyrene diol epoxide I [PMID 19150397]; bis(2-chloroethyl) sulfide [PMID 25102026]; bisphenol A [PMID 25181051, 29275510]; cadmium atom [PMID 35301059]; calcitriol [PMID 21592394]; cisplatin [PMID 27594783].
MND1 is affected by copper(II) sulfate [PMID 19549813]; cyclosporin A [PMID 21632981, 25562108]; deguelin [PMID 33512557]; dicrotophos [PMID 28302478]; dorsomorphin [PMID 27188386]; lead(0) [PMID 28903495]; lucanthone [PMID 21148553]; nickel atom [PMID 25583101]; paracetamol [PMID 22230336, 26690555, 33387578]; phenethyl isothiocyanate [PMID 26678675]; phenylmercury acetate [PMID 26272509, 27188386]; picoxystrobin [PMID 33512557]; propanal [PMID 26079696]; rotenone [PMID 29955902, 33512557]; sodium arsenite [PMID 29301061]; sunitinib [PMID 31533062]; testosterone [PMID 21592394]; trichostatin A [PMID 26272509, 27188386]; valproic acid [PMID 23179753, 27188386, 28001369].
MND1 is in a complex with G3BP1; RORA.